Oxidative phosphorylation in Perodicticus potto edwarsi (Potto)

Class: Energy metabolism

Member: Cytochrome c oxidase subunit 4 isoform 1, mitochondrial, gene COX4I1, UniProt O46586
  Location: Mitochondrion inner membrane; Single-pass membrane protein
  Function: Component of the cytochrome c oxidase, the last enzyme in the mitochondrial electron transport chain which drives oxidative phosphorylation. The respiratory chain contains 3 multisubunit complexes succinate dehydrogenase (complex II, CII), ubiquinol-cytochrome c oxidoreductase (cytochrome b-c1 complex, complex III, CIII) and cytochrome c oxidase (complex IV, CIV), that cooperate to transfer electrons derived from NADH and succinate to molecular oxygen, creating an electrochemical gradient over the inner membrane that drives transmembrane transport and the ATP synthase. Cytochrome c oxidase is the component of the respiratory chain that catalyzes the reduction of oxygen to water. Electrons originating from reduced cytochrome c in the intermembrane space (IMS) are transferred via the dinuclear copper A center (CU(A)) of subunit 2 and heme A of subunit 1 to the active site in subunit 1, a binuclear center (BNC) formed by heme A3 and copper B (CU(B)). The BNC reduces molecular oxygen to 2 water molecules using 4 electrons from cytochrome c in the IMS and 4 protons from the mitochondrial matrix.
  Evidence for the pathway: by similarity
